Pathways of complement activation with complement regulators and inhibitors highlighted
In the Crosshairs: RNA Viruses OR Complement?. Nisha Asok Kumar, et al. Front Immunol. 2020;11:573583. PMC7550403, F1

Pathways of complement activation with complement regulators and inhibitors highlighted. The complement system is activated primarily through three pathways—classical pathway (CP), lectin pathway (LP), and alternative pathway (AP). The CP is activated by the recognition of antigen–antibody complexes formed on the surface of the pathogen or pathogen-infected cells by the C1 complex (C1qr2s2), whereas the LP is activated by the recognition of specific carbohydrate moieties present on the surface of pathogens (PAMPs) by the MBL/ficolin–MASP 1/2 complex. Upon recognition, the complexes so formed cleave C4 and C2 into C4a and C4b and C2a and C2b, respectively. The C4b so formed binds to the membrane and associates with C2a to form the C4b2a complex, the CP/LP-C3 convertase. The C3 convertase cleaves C3 into C3a and C3b. The C3b so formed further associates with C4b2a to form the C5 convertase, C4b2a3b. AP, on the other hand, is constitutively active in the plasma by a mechanism called the “tick-over,” wherein the autohydrolysis of labile thioester bond in C3 forms C3(H2O). The latter binds to factor B and serine protease factor D. Factor D cleaves factor B into Ba and Bb and forms C3(H2O)Bb, the initial fluid-phase AP C3 convertase. It then cleaves C3 into C3a and C3b. The C3b associates further to factor B, and factor D cleaves factor B into Ba and Bb and results in the formation of surface-bound AP C3 convertase, C3bBb, stabilized by properdin. AP C3 convertase cleaves many native C3 molecules into C3a and C3b to form a positive amplification loop, with each C3b capable of forming new AP convertases. The newly formed C3b can also bind to C3bBb and forms C3bBb3b, which is the AP C5 convertase. All the pathways converge at the terminal step where the C5 convertase cleaves C5 into C5a and C5b. The C5b binds to the cell surface to which binds C6, C7, C8, and multiple molecules of C9, inserting itself into the membrane to form a multiprotein transmembrane pore called the membrane attack complex (MAC), which ultimately results in the lysis of the cell. The events in the activation cascade are regulated at various levels by a group of host proteins called the regulators of complement activation (RCAs). The regulators either can be soluble in nature (C1INH, C4BP, and FH) or are membrane-bound (CD55, CD46, CD35, and CD59). The regulatory proteins are highlighted within blue boxes. Key: CD55 (Decay accelerating factor, DAF), CD46 (Membrane cofactor protein, MCP), C1INH (C1 inhibitor), CD35 (Complement receptor 1, CR1), and FH (factor H).

Possible Homo sapiens genes, matched automatically to the figure's text: CP, C3, C4A, C4B, CD55, CD46, FH, C5, CD59, VTN
